An enzyme

[Reaction]
(3S)-2,3-epoxy-2,3-dihydrosqualene = delta-amyrin

[Reactions in KEGG]
(S)-2,3-Epoxysqualene <=> delta-Amyrin (R09915)

[Substrates]
(3S)-2,3-epoxy-2,3-dihydrosqualene

[Products]
delta-amyrin

This enzyme is delta-amyrin synthase.
EC 5.4.99.55
Class: Isomerases > Intramolecular transferases > Transferring other groups
Systematic name: (3S)-2,3-epoxy-2,3-dihydrosqualene mutase (cyclizing, delta-amyrin-forming)
Also called: SlTTS2 (gene name)

[Comment]
The enzyme from tomato (Solanum lycopersicum) gives 48% delta-amyrin, 18% alpha-amyrin, 13% beta-amyrin and traces of three or four other triterpenoid alcohols [1]. See also EC 5.4.99.40, alpha-amyrin synthase and EC 5.4.99.39, beta-amyrin synthase.

[Orthologs]
delta/alpha/beta-amyrin synthase (TTS2, K21928)

[History]
EC 5.4.99.55 created 2011

[References]
Wang Z et al. Two oxidosqualene cyclases responsible for biosynthesis of tomato fruit cuticular triterpenoids. Plant Physiol 155:540-52 (2011) PMID:21059824
